ccl25b (ZFIN:ZDB-GENE-110222-2)
Organism: Danio rerio
Type: Gene Ontology causal activity model

Annotated activities:
- ccl25b has chemokine activity [direct assay: PMID 18482437]
- ccl25b acts causally upstream of or within regulation of hematopoietic stem cell migration [mutant phenotype: PMID 28803829]
- ccl25b acts causally upstream of or within regulation of hematopoietic stem cell proliferation [mutant phenotype: PMID 28803829]
- ccl25b acts causally upstream of or within lymphoid lineage cell migration into thymus [genetic interaction: PMID 22342843]